Protein homeostasis
Homo sapiens, MitoCarta3.0 (Rath et al. 2021, PMID:33174596)

Parent terms: is a Protein import, sorting and homeostasis
Child terms with annotated genes: Proteases (28); Chaperones (16)

Members (7):
- CASP8 (caspase 8): (outer membrane)
- DNAJC4 (DnaJ heat shock protein family (Hsp40) member C4): (membrane)
- MUL1 (mitochondrial E3 ubiquitin protein ligase 1): (outer membrane)
- PARK7 (Parkinsonism associated deglycase): (outer membrane)
- PDF (peptide deformylase, mitochondrial): (matrix)
- PRSS35 (serine protease 35)
- STOML2 (stomatin like 2): (inner membrane)

Further genes annotated to more specific terms (44):
- AFG1L (AFG1 like ATPase)
- AFG3L2 (AFG3 like matrix AAA peptidase subunit 2)
- ATAD1 (ATPase family AAA domain containing 1)
- ATP23 (ATP23 metallopeptidase and ATP synthase assembly factor homolog)
- CASP3 (caspase 3)
- CASP9 (caspase 9)
- CLPB (ClpB family mitochondrial disaggregase)
- CLPP (caseinolytic mitochondrial matrix peptidase proteolytic subunit)
- CLPX (caseinolytic mitochondrial matrix peptidase chaperone subunit X)
- DNAJA3 (DnaJ heat shock protein family (Hsp40) member A3)
- DNLZ (DNL-type zinc finger)
- FKBP10 (FKBP prolyl isomerase 10)
- HSPD1 (heat shock protein family D (Hsp60) member 1)
- HSPE1 (heat shock protein family E (Hsp10) member 1)
- HTRA2 (HtrA serine peptidase 2)
- IDE (insulin degrading enzyme)
- IMMP1L (inner mitochondrial membrane peptidase subunit 1)
- IMMP2L (inner mitochondrial membrane peptidase subunit 2)
- LACTB (lactamase beta)
- LAP3 (leucine aminopeptidase 3)
- LONP1 (lon peptidase 1, mitochondrial)
- MAIP1 (matrix AAA peptidase interacting protein 1)
- METAP1D (methionyl aminopeptidase type 1D, mitochondrial)
- MIPEP (mitochondrial intermediate peptidase)
- NLN (neurolysin)
- NRDC (nardilysin convertase)
- OMA1 (OMA1 zinc metallopeptidase)
- PARL (presenilin associated rhomboid like)
- PHB1 (prohibitin 1)
- PHB2 (prohibitin 2)
- PITRM1 (pitrilysin metallopeptidase 1)
- PMPCA (peptidase, mitochondrial processing subunit alpha)
- PMPCB (peptidase, mitochondrial processing subunit beta)
- SPG7 (SPG7 matrix AAA peptidase subunit, paraplegin)
- TIMM10 (translocase of inner mitochondrial membrane 10)
- TIMM10B (translocase of inner mitochondrial membrane 10B)
- TIMM13 (translocase of inner mitochondrial membrane 13)
- TIMM8A (translocase of inner mitochondrial membrane 8A)
- TIMM8B (translocase of inner mitochondrial membrane 8 homolog B)
- TIMM9 (translocase of inner mitochondrial membrane 9)
- TRAP1 (TNF receptor associated protein 1)
- USP30 (ubiquitin specific peptidase 30)
- XPNPEP3 (X-prolyl aminopeptidase 3)
- YME1L1 (YME1 like 1 ATPase)
